Relations of Homo sapiens MAPK13 in INOH, through Pathway Commons
Pathway Commons derived these pairs by rule from the database's reactions. Any PMIDs belong to those reactions, and may not test the pair. Where INOH names a whole class, such as kinases, every member is listed, tested or not.

MAPK13 controls phosphorylation of AKT1 [PMID 15996891, 16303314]; AKT2 [PMID 15996891, 16303314]; AKT3 [PMID 15996891, 16303314].